Reaction: H(+) (MNXM1) [side 1] + ADP (MNXM40333) [side 1] + beta-D-fucose (MNXM7115) [side 1] + phosphate (MNXM9) [side 1] = ATP (MNXM3) [side 1] + beta-D-fucose (MNXM7115) [side 2] + H2O (WATER) [side 1]
Mass and charge balanced. Transport between compartments.

The same reaction in each source database:
- ModelSEED: H2O [inside] + ATP [inside] + beta-D-Fucose [outside] = ADP [inside] + Phosphate [inside] + H+ [inside] + beta-D-Fucose [inside]

Names: monosaccharide-transporting ATPase; 3.6.3.17-RXN.ce.metaexp.CPD-13293_CPD-13293; ATP phosphohydrolase (monosaccharide-importing)
EC numbers: 3.6.3.17 (Transferred entry: 7.5.2.8)
Source identifiers: ModelSEED rxn18406
MetaNetX MNXR174728
